Organism: Klebsiella aerogenes (Enterobacter aerogenes)

Sub-pathway: L-tryptophan from chorismate
Step 5 of 5: Tryptophan synthase alpha chain, gene trpA, UniProt P00930, EC 4.2.1.20
  (1S,2R)-1-C-(indol-3-yl)glycerol 3-phosphate + L-serine = D-glyceraldehyde 3-phosphate + L-tryptophan + H2O [RHEA:10532]
  Evidence for the pathway: by sequence model
Step 5 of 5: Tryptophan synthase beta chain, gene trpB, UniProt P14552, EC 4.2.1.20
  (1S,2R)-1-C-(indol-3-yl)glycerol 3-phosphate + L-serine = D-glyceraldehyde 3-phosphate + L-tryptophan + H2O [RHEA:10532]
  Cofactors: pyridoxal 5'-phosphate

Pathway: L-tryptophan biosynthesis (amino-acid biosynthesis) in Klebsiella aerogenes (Enterobacter aerogenes).
